Cyp27b1, cytochrome P450, family 27, subfamily b, polypeptide 1 (Mus musculus)
============================================================

Lipid-related gene in the LIPID MAPS Proteome Database (LMP006313). Gene ID 13115. UniProt O35084.

Synonyms: Cp2b; Cyp1; Cyp27b; Cyp40; P450c1; Pddr; Vdd1; Vddr; VddrI; Vdr
Alternate names: 25-hydroxyvitamin D-1 alpha hydroxylase, mitochondrial; P450VD1alpha; 1alpha(OH)ase; VD3 1A hydroxylase; cytochrome p450 27B1; cytochrome P450, 27b1; cytochrome P450C1 alpha; cytochrome P450VD1-alpha; calcidiol 1-monooxygenase; 25(OH)D 1alpha-hydroxylase; 25-OHD-1 alpha-hydroxylase; 25-hydroxyvitamin D3 1alpha-hydroxylase; 25-hydroxyvitamin D(3) 1-alpha-hydroxylase; cytochrome P450 subfamily XXVIIB polypeptide 1; cytochrome P450, 40 (25-hydroxyvitamin D3 1 alpha-hydroxylase); 25-hydroxyvitamin D-1 alpha hydroxylase, mitochondrial precursor (25-OHD-1 alpha-hydroxylase) (25-hydroxyvitamin D3 1-alpha-hydroxylase) (VD3 1A hydroxylase) (P450C1 alpha) (P450VD1-alpha)
Map Location: 10 D3 10
EC Number: 1.14.13.13
Catalytic Activity: Calcidiol + NADPH + O(2) = calcitriol + NADP(+) + H(2)O.
Cofactor: Name=heme; Xref=ChEBI:CHEBI:30413; Evidence={ECO:0000250};
Function: Catalyzes the conversion of 25-hydroxyvitamin D3 (25(OH)D) to 1-alpha,25-dihydroxyvitamin D3 (1,25(OH)2D) plays an important role in normal bone growth, calcium metabolism, and tissue differentiation.
Pathway: Hormone biosynthesis; cholecalciferol biosynthesis.
Similarity: Belongs to the cytochrome P450 family. {ECO:0000305}.
Subcellular Location: Mitochondrion membrane.
Tissue Specificity: Kidney.
KEGG pathways: Steroid biosynthesis; Tuberculosis
GO function: calcidiol 1-monooxygenase activity (IDA); heme binding (IEA); iron ion binding (IEA)
GO process: bone mineralization (IEA); calcitriol biosynthetic process from calciol (IDA); calcium ion homeostasis (IEA); calcium ion transport (IMP); decidualization (IEA); G1 to G0 transition (IEA); negative regulation of calcidiol 1-monooxygenase activity (IEA); negative regulation of cell growth (IEA); negative regulation of cell proliferation (IEA); positive regulation of keratinocyte differentiation (IEA); positive regulation of vitamin D 24-hydroxylase activity (IEA); positive regulation of vitamin D receptor signaling pathway (IEA); regulation of bone mineralization (IEA); response to estrogen (IEA); response to interferon-gamma (IEA); response to lipopolysaccharide (IEA); response to vitamin D (IDA); vitamin D catabolic process (IDA)
GO component: membrane (IEA); mitochondrion (IDA)
Domains: Cytochrome P450; Cytochrome P450, E-class, group I; Cytochrome P450, conserved site